OSTF1 (Homo sapiens): relations recorded in Comparative Toxicogenomics Database
Pathway Commons computed the links between genes from records about chemicals. Many just mean that two genes share a chemical or a treatment in the cited papers.

OSTF1 has its expression controlled by NOG [PMID 27188386].
OSTF1 is affected by 4,4'-sulfonyldiphenol [PMID 34186270]; 8-Br-cAMP [PMID 22079614]; FR900359 [PMID 37730182]; Lactic Acid [PMID 30851411]; N(alpha)-methyl-L-tryptophan [PMID 31054353]; all-trans-retinoic acid [PMID 33167477]; benzo[a]pyrene [PMID 20064835, 22228805]; benzo[e]pyrene [PMID 30157460]; bis(2-ethylhexyl) phthalate [PMID 31163220]; bisphenol A [PMID 29275510, 30816183, 32528016, 34947998]; butanal [PMID 26079696]; cadmium atom [PMID 24376830, 35301059]; caffeine [PMID 35688186]; cyclosporin A [PMID 19770486, 25562108]; dorsomorphin [PMID 27188386]; ivermectin [PMID 32959892]; methapyrilene [PMID 30157460]; nickel sulfate [PMID 16780908]; phenylmercury acetate [PMID 26272509, 27188386]; quercetin [PMID 21632981]; sulindac [PMID 11906190]; sunitinib [PMID 31533062]; trichostatin A [PMID 24935251]; valproic acid [PMID 19101580, 23179753, 24383497, 24935251, 26272509, 27188386 and 2 more].